RHEA:37167: farnesol dehydrogenase (NAD(+))

Enzyme classification: EC 1.1.1.354, farnesol dehydrogenase (NAD(+))
Equation: (2E,6E)-farnesol + NAD(+) = (2E,6E)-farnesal + NADH + H(+)
Left side:
- (2E,6E)-farnesol [(2-trans,6-trans)-farnesol]: CHEBI:16619; formula C15H26O, charge 0; SMILES CC(C)=CCC/C(C)=C/CC/C(C)=C/CO
- NAD(+) [NAD(1−)]: CHEBI:57540; formula C21H26N7O14P2, charge -1; SMILES NC(=O)c1ccc[n+]([C@@H]2O[C@H](COP(=O)([O-])OP(=O)([O-])OC[C@H]3O[C@@H](n4cnc5c(N)ncnc54)[C@H](O)[C@@H]3O)[C@@H](O)[C@H]2O)c1
Right side:
- (2E,6E)-farnesal [(2-trans,6-trans)-farnesal]: CHEBI:15894; formula C15H24O, charge 0; SMILES CC(C)=CCC/C(C)=C/CC/C(C)=C/C=O
- NADH [NADH(2−)]: CHEBI:57945; formula C21H27N7O14P2, charge -2; SMILES NC(=O)C1=CN([C@@H]2O[C@H](COP(=O)([O-])OP(=O)([O-])OC[C@H]3O[C@@H](n4cnc5c(N)ncnc54)[C@H](O)[C@@H]3O)[C@@H](O)[C@H]2O)C=CC1
- H(+) [hydron]: CHEBI:15378; formula H, charge 1; SMILES [H+]
Reaction SMILES (left to right): CC(C)=CCC/C(C)=C/CC/C(C)=C/CO.NC(=O)C1=CC=C[N+]([C@@H]2O[C@H](COP(=O)([O-])OP(=O)([O-])OC[C@H]3O[C@@H](N4C=NC5=C4N=CN=C5N)[C@H](O)[C@@H]3O)[C@@H](O)[C@H]2O)=C1>>[H]C(=O)/C=C(\C)CC/C=C(\C)CCC=C(C)C.NC(=O)C1=CN([C@@H]2O[C@H](COP(=O)([O-])OP(=O)([O-])OC[C@H]3O[C@@H](N4C=NC5=C4N=CN=C5N)[C@H](O)[C@@H]3O)[C@@H](O)[C@H]2O)C=CC1.[H+]
Status: approved, chemically balanced.
Gene Ontology function: GO:0004022 alcohol dehydrogenase (NAD+) activity
Cross-references: KEGG R10412; MetaCyc RXN-13748
Specific form of: a primary alcohol + NAD(+) = an aldehyde + NADH + H(+) (RHEA:10736)

Enzymes curated in Swiss-Prot (1 proteins, 1 organisms):
- Carpoglyphus lactis (Dried fruit mite) (Acarus lactis): gedh, Geraniol dehydrogenase (B2NI93; experimental; PMID:18422649)

Literature: PMID:18422649
